Organism: Homo sapiens

Regulation collected from pathway and interaction resources:
1. ACVR1 (Activin receptor type-1) acts on [this gene product] [HPRD, PhosphoPoint; PMID 15761153]
2. BMPR1B (Bone morphogenetic protein receptor type-1B) acts on [this gene product] [HPRD, PhosphoPoint; PMID 15761153]
3. PRDM1 (PR domain zinc finger protein 1) inhibits [this gene product] [SPIKE; PMID 16849320]
4. PRKACA (cAMP-dependent protein kinase catalytic subunit alpha) acts on [this gene product] [PhosphoSite; PMID 23999124]
5. TGFBR1 (TGF-beta receptor type-1) acts on [this gene product] [HPRD, PhosphoPoint; PMID 15761153]
6. AR (Androgen receptor) regulates transcription of [this gene product] [HTRIdb; PMID 20610535]
7. Phosphorylation at Ser239 by PRKACA [PhosphoSite]
8. Binding partners, no direction known: PIK3CA [HINT, HPRD; PMID 14724584, 16757351]

Intercellular roles and location: intracellular, plasma membrane

Target: RASD2
Identifier: Q96D21
Protein name: GTP-binding protein Rhes